Organism: Mus musculus
Source: UbiBrowser, known E3 ligase substrates

Substrates (1):
- Ptpn6 (protein tyrosine phosphatase, non-receptor type 6): PMID 29925997

E3 family: Other
E3 ubiquitin ligase: Itch#Wwp2
